Pathway figure: Reuterin synthesis pathway
Paper: Next-Generation Probiotics Targeting Clostridium difficile through Precursor-Directed Antimicrobial Biosynthesis. Jennifer K. Spinler, et al. Infect Immun. 2017 Oct;85(10):e00303-17. PMC5607411, F1

Caption: Reuterin synthesis pathway. Microbial fermentation of glycerol by L. reuteri results in the synthesis of reuterin (3-HPA) and the corresponding by-product, 1,3-propanediol.
